Regulon: ArgR regulon
Species: Citrobacter koseri ATCC BAA-895
Database: RegPrecise 3
Biological process: Arginine biosynthesis; Arginine degradation
Effector: Arginine
Regulator family: ArgR
Regulator locus tag: CKO_04642
Regulog: ArgR - Enterobacteriales
Regulator type: Transcription factor
Regulation mode: repressor
Size: 27 genes in 14 operons
Method: comparative genomics reconstruction; positions are relative to the first gene's start codon

Regulated operons:
- argA. Sites: ACAGAATAAAAATACATT at -140 (score 4.6); TTCGAATAATCATGCAAT at -119 (score 4.6). Genes: argA (CKO_04183): N-alpha-acetylglutamate synthase.
- carA-carB. Sites: AATGAATTAATATGCAAA at -22 (score 5.3); AGTGAGTGAATATTCTCT at -1 (score 3.9). Genes: carA (CKO_03351): carbamoyl-phosphate synthase small subunit; carB (CKO_03350): carbamoyl-phosphate synthase large subunit.
- argG. Site: TTTGCATAAAAATGCACT at -68 (score 5.2). Genes: argG (CKO_04574): argininosuccinate synthase.
- argF. Sites: AATGCATAATCATCCATA at -66 (score 4.2); ATTGAATTTTAATTCAAC at -45 (score 5.1). Genes: argF (CKO_03551): ornithine carbamoyltransferase.
- argR. Sites: TTTGCATAAAAATTCATC at -64 (score 4.9); TATGCATAATAATGTTGT at -44 (score 4). Genes: argR (CKO_04642): arginine repressor.
- hisJ-hisQ-hisM-hisP. Site: AATGCATACTTAAGCGCT at -142 (score 3.9). Genes: hisJ (CKO_00478): histidine ABC transporter, substrate-binding protein; hisQ (CKO_00479): histidine ABC transporter, permease protein; hisM (CKO_00480): histidine ABC transporter, inner membrane permease; hisP (CKO_00481): histidine ABC transporter, ATP-binding protein.
- gltB. Sites: ATTGCATAATCAAGCAAA at -540 (score 4.5); ACCGCAATTTCATTCACT at -519 (score 3.9). Genes: gltB (CKO_04620): glutamate synthase, large subunit.
- argC-argB-argH. Sites: TATCAATATTCATGCATT at -128 (score 4.2); TGTGAATAAAAATACATT at -107 (score 5). Genes: argC (CKO_03036): N-acetyl-gamma-glutamyl-phosphate reductase; argB (CKO_03035): acetylglutamate kinase; argH (CKO_03034): hypothetical protein.
- argE. Sites: AATGTATTTTTATTCACA at -26 (score 5); AaTGcATgaATATTgAta at -5 (score 4.2). Genes: argE (CKO_03037): acetylornithine deacetylase.
- artP-artI-artQ-artM. Site: ATTGCATAACTATTCTGT at -190 (score 4.5). Genes: artP (CKO_02239): arginine ABC transporter, ATP-binding protein; artI (CKO_02240): arginine ABC transporter, substrate-binding protein; artQ (CKO_02241): arginine ABC transporter, permease protein; artM (CKO_02242): arginine ABC transporter, permease protein.
- argD. Sites: AGTGATTTTTTATGCATA at -57 (score 4.8); TATGACTGAAATTTCATT at -36 (score 3.9). Genes: argD (CKO_04780): acetylornithine/succinyldiaminopimelate aminotransferase.
- astC-astA-astD-astB-astE. Sites: ACTGAATAATATTTCGAT at -233 (score 4.4); TTCGCAAATATATTCACT at -192 (score 4.4). Genes: astC (CKO_01774): acetylornithine and succinylornithine aminotransferase; astA (CKO_01773): arginine succinyltransferase; astD (CKO_01772): succinylglutamic semialdehyde dehydrogenase; astB (CKO_01771): succinylarginine dihydrolase; astE (CKO_01770): succinylglutamate desuccinylase.
- artJ. Site: ATTGCATATAAATTCATT at -87 (score 5.4). Genes: artJ (CKO_02243): arginine ABC transporter, substrate-binding protein.
- ybgH. Sites: CATGTATATTTATGCAAT at -128 (score 4.7); ATTGCAAAAATAATCAGA at -100 (score 4.3). Genes: ybgH (CKO_02459): amino acid/peptide transporter.
